Reaction: NAD+ + 2-Deoxy-D-glucose <-> NADH + H+ + 2-Deoxy-D-glucono-1,5-lactone (SABIO-RK)
MetaNetX Reaction: MNXR133755